MNXR193349: enoyl-[acyl-carrier-protein] reductase (NADH)

Reaction: NADH (MNXM10) + a (2E)-14-methylpentadec-2-enoyl-[acp] (MNXM1133796) + H(+) (MNXM1) = a 14-methylpentadecanoyl-[acp] (MNXM1133798) + NAD(+) (MNXM8)
Mass and charge balanced.
Compounds:
- NADH (MNXM10; chebi:57945), C21H27N7O14P2, charge -2, SMILES NC(=O)C1=CN([C@@H]2O[C@H](COP(=O)([O-])OP(=O)([O-])OC[C@H]3O[C@@H](N4C=NC5=C4N=CN=C5N)[C@H](O)[C@@H]3O)[C@@H](O)[C@H]2O)C=CC1
- a (2E)-14-methylpentadec-2-enoyl-[acp] (MNXM1133796; metacycM:14-Methyl-Pentadec-2-enoyl-ACPs), C30H53N3O9PS*2, charge -1, SMILES [*]N[C@@H](COP(=O)([O-])OCC(C)(C)[C@@H](O)C(=O)NCCC(=O)NCCSC(=O)/C=C/CCCCCCCCCCC(C)C)C([*])=O
- H(+) (MNXM1; mnx:PROTON), H, charge 1, SMILES [H+]
- a 14-methylpentadecanoyl-[acp] (MNXM1133798; metacycM:14-Methylpentadecanoyl-ACPs), C30H55N3O9PS*2, charge -1, SMILES [*]N[C@@H](COP(=O)([O-])OCC(C)(C)[C@@H](O)C(=O)NCCC(=O)NCCSC(=O)CCCCCCCCCCCCC(C)C)C([*])=O
- NAD(+) (MNXM8; chebi:57540), C21H26N7O14P2, charge -1, SMILES NC(=O)C1=CC=C[N+]([C@@H]2O[C@H](COP(=O)([O-])OP(=O)([O-])OC[C@H]3O[C@@H](N4C=NC5=C4N=CN=C5N)[C@H](O)[C@@H]3O)[C@@H](O)[C@H]2O)=C1
EC numbers: 1.3.1.9 (enoyl-[acyl-carrier-protein] reductase (NADH))

The same reaction in each source database:
- MetaCyc RXN-21704: a 14-methylpentadecanoyl-[acp] + NAD+ <= a (2E)-14-methylpentadec-2-enoyl-[acp] + NADH + H+
